MAGED2: pathway-derived functional interactions
Reactome functional interaction network. Organism: Homo sapiens.

MAGED2 is acted on by [expression control] TCF7L2.